Organism: Homo sapiens
Source: HGNC, mainclass

Members (13):
1. DKC1, PUS1, PUS10, PUS3, PUS7, PUS7L, PUSL1, RPUSD1, RPUSD2, RPUSD3, RPUSD4, TRUB1, TRUB2

Category: Pseudouridine synthases